# SoxR regulon

Organism: Citrobacter koseri ATCC BAA-895
Source: RegPrecise 3
Regulator type: Transcription factor
Regulation mode: activator (repressor)
Size: 2 genes in 2 operons
Method: comparative genomics reconstruction; positions are relative to the first gene's start codon

Regulated operons:
Operon soxS
  Site: ACCTCAAGTTAACTTGAGGA at -76 (score 7.4)
  soxS (CKO_03828): Transcriptional activator of superoxide response regulon, AraC family
Operon soxR
  Site: TCCTCAAGTTAACTTGAGGT at -30 (score 7.4)
  soxR (CKO_03827): Redox-sensitive transcriptional activator, MerR family

Biological process: Superoxide stress response
Effector: Paraquat
Regulator family: MerR
Regulator locus tag: CKO_3827
Regulog: SoxR - Enterobacteriales
